Class: enzyme

Ligands:
1. NVS-VHL720 (binding; pKd 7.0; human; degrader: DC50 8 nM; PMID 40555806)

Target: cysteine dioxygenase type 1
Family: Oxidoreductases
Genes: human CDO1; mouse Cdo1; rat Cdo1